DNA polymerase IV (dinB, PA0923); also called Pol IV

Organism: Pseudomonas aeruginosa PAO1
Location: Cytoplasm (Probable)
General function: Involved in damaged DNA binding
Specific function: Poorly processive, error-prone DNA polymerase involved in untargeted mutagenesis. Copies undamaged DNA at stalled replication forks, which arise in vivo from mismatched or misaligned primer ends. These misaligned primers can be extended by polIV. Exhibits no 3'-5' exonuclease (proofreading) activity. Overexpression of polIV results in increased frameshift mutagenesis. It is required for stationary-phase adaptive mutation, which provides the bacterium with flexibility in dealing with environmental stress, enhancing long-term survival and evolutionary fitness. May be involved in translesional synthesis, in conjunction with the beta clamp from polIII

Reactions:
Deoxynucleoside triphosphate + DNA <=> Pyrophosphate
Deoxynucleoside triphosphate + DNA(n) => Pyrophosphate + DNA(n+1)

Metabolites:
Pyrophosphate

Gene Ontology:
Function: binding; catalytic activity; damaged DNA binding; DNA binding; DNA polymerase activity; DNA-directed DNA polymerase activity; nucleic acid binding; nucleotidyltransferase activity; transferase activity; transferase activity, transferring phosphorus-containing groups
Process: cellular macromolecule metabolic process; DNA metabolic process; DNA repair; macromolecule metabolic process; metabolic process